Curated chemical-gene interactions, Comparative Toxicogenomics Database
Organism: Drosophila melanogaster

The compound results in increased expression of protein:
- Hsp70Bb (PMID 12726998)

Compound: folpet (MeSH C005020)
